Down-stream signal transduction
Signed pathway graph from Reactome. Organism: Homo sapiens.

PDGF:Phospho-PDGF receptor dimer activates or gives rise to (+) PDGF:phospho-PDGF receptor dimer:STAT; PDGF:Phospho-PDGF receptor dimer:Crk
PIP2 activates or gives rise to (+) ADP; PIP3; diacylglycerols; IP3
ATP activates or gives rise to (+) PIP3; ADP; PDGF:Phospho-PDGF receptor dimer:phospho-Src
GTP activates or gives rise to (+) GDP; p21 RAS:GTP
H2O activates or gives rise to (+) diacylglycerols; IP3
UniProt:P12931-1 SRC subunit 2 536 2-536 activates or gives rise to (+) PDGF:Phospho-PDGF receptor dimer:phospho-Src
PDGF:Phospho-PDGF receptor dimer:Src is a complex of UniProt:P12931-1 SRC subunit 2 536 2-536, PDGF:Phospho-PDGF receptor dimer
PDGF:Phospho-PDGF receptor dimer:Src activates or gives rise to (+) ADP; PDGF:Phospho-PDGF receptor dimer:phospho-Src
p21 RAS:GDP activates or gives rise to (+) GDP; p21 RAS:GTP
PDGF:Phospho-PDGF receptor dimer:Grb2:Sos1 is a complex of PDGF:Phospho-PDGF receptor dimer, GRB2:SOS
PDGF:Phospho-PDGF receptor dimer:Grb2:Sos1 activates or gives rise to (+) p21 RAS:GTP
PDGF:Phospho-PDGF receptor dimer:Grb7 is a complex of GRB7, PDGF:Phospho-PDGF receptor dimer
PDGF:Phospho-PDGFR receptor dimer:Nck is a complex of PDGF:Phospho-PDGF receptor dimer, NCK
PDGF:Phospho-PDGF receptor dimer:PI3K is a complex of PI3K, PDGF:Phospho-PDGF receptor dimer
PDGF:Phospho-PDGF receptor dimer:PI3K activates or gives rise to (+) PIP3
PDGF:Phospho-PDGF receptor dimer:PLC-gamma is a complex of PDGF:Phospho-PDGF receptor dimer, PLCG1
PDGF:Phospho-PDGF receptor dimer:PLC-gamma activates or gives rise to (+) IP3
Phospho-beta receptor homodimer:GAP is a complex of RASA1, PDGF dimer:phosho PDGF beta receptor homodier
PDGF:Phospho-PDGF receptor dimer:SHP2 is a complex of PDGF:Phospho-PDGF receptor dimer, UniProt:Q06124 PTPN11 subunit 1 597 1-597
PDGF:Phospho-PDGF receptor dimer:Crk:p130Cas:C3G is a complex of UniProt:P56945 BCAR1, UniProt:Q13905-1 RAPGEF1, PDGF:Phospho-PDGF receptor dimer:Crk

Genes (9): BCAR1, GRB2, GRB7, NCK1, PLCG1, PTPN11, RAPGEF1, RASA1, SRC